Pathway figure: Distinct and Atypical Intrinsic and Extrinsic Cell Death Pathways between Photoreceptor Cell Types upon Specific Ablation of Ranbp2 in Cone Photoreceptors
Paper: Distinct and Atypical Intrinsic and Extrinsic Cell Death Pathways between Photoreceptor Cell Types upon Specific Ablation of Ranbp2 in Cone Photoreceptors. Kyoung-in Cho, et al. PLoS Genet. 2013 Jun;9(6):e1003555. PMC3688534, Figure 10
Candidate Homo sapiens genes, from OCR of the figure and alias matching: MMP11, WNT2B, BDNF, CCPG1, PPP1R16B, OPN1LW, KCNIP2, NDUFA3, PCTP, C5orf34, DNAJC21, SP1, CRX, HTT, CEBPA, MNDA

Caption: Ingenuity pathway analysis (IPA) of factors modulated by loss of Ranbp2 identified a top network implicated in “Cellular and Nervous System Development and Function, and Carbohydrate Metabolism” (score of 22). Dashed and solid blue arrows were added manually to the network to reflect the down-regulation and up-regulation of genes (shown in green and red), respectively, observed first upon ablation of Ranbp2 in cone photoreceptors as identified by this work. Note that Crx and Mpp11 expressions underwent first transient down-modulation at P7 followed by their sustained up-regulation. Legend: ARPP21, cAMP-regulated phosphoprotein, 21 kDa; BDNF, Brain derived neurotrophic factor; C5orf34, chromosome 5 open reading frame 34; cbp, CREB-binding protein; CCPG1, cell cycle progression 1; CEBPA, CCAAT/enhancer-binding protein alpha; CRX, Cone-rod homeobox protein; Cyp2d1/Cyp2d5, cytochrome P450, family 2, subfamily d, polypeptide 1/cytochrome P450, family 2, subfamily d, polypeptide 5; DNAJC21, DnaJ homolog subfamily C member 21; EP300, also called p300, E1A binding protein p300; FUT1, fucosyltransferase 1; HOXB2, homeobox B2; HTT or Hd, huntingtin; Kcnip2, Kv channel-interacting protein 2; KLF16, Kruppel-like factor 16; let-7, Let-7 microRNA precursor; LHX2, LIM/homeobox protein2; mir-124, microRNA 124; MMP11, Matrix Metalloproteinase 11; MNDA, myeloid cell nuclear differentiation antigen; NDUFA3, NADH dehydrogenase (ubiquinone) 1 alpha subcomplex, 3; NEUN, Feminizing Locus on X-3, Fox-3, or Hexaribonucleotide Binding Protein-3; OPN1LW, long-wave-sensitive opsin (cone pigment); OTX2, orthodenticle homeobox 2; PCTP, Phosphatidylcholine transfer protein; PPP1R16B, protein phosphatase 1, regulatory subunit 16B; sn-glycero-3-phosphocholine, 2,3-dihydroxypropyl 2-(trimethylazaniumyl)ethyl phosphate; SP1, Sp1 transcription factor; THRB, thyroid hormone receptor, beta; Taf4, TAF4 RNA polymerase II, TATA box binding protein (TBP)-associated factor; Taf9b, TAF9B RNA polymerase II, TATA box binding protein (TBP)-associated factor; Tbp, TATA box binding protein; TR, Thyroid Hormone Receptor; RXR, Retinoic acid receptor; tretinoin, all-trans retinoic acid or ATRA; WNT2B, wingless-type MMTV integration site (WNT) family2B.
